Drug: Manganese sulfate (USP)
KEGG drug D04854
Also called: Manganese sulfate monohydrate

[Properties]
- Formula: SO4. Mn. H2O
- Exact mass: 168.9003
- Mol weight: 169.02

[Efficacy]
- Supplement (manganese)

[Classification]
- Risk category of Japanese OTC drugs > Second-class OTC drugs > Inorganic and organic chemicals > Manganese sulfate

[Cross-references]
- CAS: 10034-96-5
- PubChem: 47206631
- ChEBI: 86364
- LigandBox: D04854
